superpathway of tetracycline and oxytetracycline biosynthesis

Organisms with evidence: Streptomyces rimosus subsp. rimosus ATCC 10970, Kitasatospora aureofaciens
Source: MetaCyc
The source copy stores no step order; order and directions below are inferred from shared metabolites.

Steps:
1. malonyl-CoA + L-glutamine + ATP + H2O => malonamoyl-CoA + L-glutamate + AMP + diphosphate + H+ (EC 6.3.5.M2; RXN-17973)
   enzyme: malonamoyl-CoA synthetase [Streptomyces rimosus subsp. rimosus ATCC 10970], encoded by oxyD (L8EVF2)
2. malonamoyl-CoA + an OxyC acyl-carrier protein => malonamoyl-[OxyC acyl-carrier protein] + coenzyme A (EC 2.3.1.M29; RXN-17974)
   enzyme: malonamyl-CoA:OxyC transferase [Streptomyces rimosus subsp. rimosus ATCC 10970], encoded by oxyC (L8EW00)
   follows step 7
3. malonamoyl-[OxyC acyl-carrier protein] + 8 malonyl-CoA + 8 H+ => nonaketamide-[OxyC acyl-carrier protein] + 8 CO2 + 8 coenzyme A (EC 2.3.1.260; RXN-17985)
   enzyme: nonaketamide synthase [Streptomyces rimosus subsp. rimosus ATCC 10970], encoded by oxyB (L8EUP4) + oxyA (L8EVX4)
4. nonaketamide-[OxyC acyl-carrier protein] + NADPH + H+ => C9-reduced nonaketamide-[OxyC acyl-carrier protein] + NADP+ (EC 1.1.1.M31; RXN-17986)
   enzyme: nonaketamide C9-dehydrogenase [Streptomyces rimosus subsp. rimosus ATCC 10970], encoded by oxyJ (L8EW04)
5. C9-reduced nonaketamide-[OxyC acyl-carrier protein] => nonaketamide monocyclic intermediate-[OxyC acyl-carrier protein] + 2 H2O (EC 4.2.1.M9; RXN-17987)
   enzyme: tetracycline nonaketamide D-ring cyclase/dehydratase [Streptomyces rimosus subsp. rimosus ATCC 10970], encoded by oxyK (L8EVJ1)
6. nonaketamide monocyclic intermediate-[OxyC acyl-carrier protein] => nonaketamide tricyclic intermediate-[OxyC acyl-carrier protein] + 2 H2O (EC 4.2.1.M10; RXN-17984)
   enzyme: tetracycline nonaketamide B/C rings cyclase/dehydratase [Streptomyces rimosus subsp. rimosus ATCC 10970], encoded by oxyN (L8EYR2)
7. nonaketamide tricyclic intermediate-[OxyC acyl-carrier protein] => pretetramide + an OxyC acyl-carrier protein + H+ (EC 5.5.1.-; RXN-17983)
   enzyme: pretetramide synthase [Streptomyces rimosus subsp. rimosus ATCC 10970], encoded by oxyI (L8EUQ0)
8. S-adenosyl-L-methionine + pretetramide => S-adenosyl-L-homocysteine + 6-methylpretetramide + H+ (EC 2.1.1.M31; RXN-17982)
   enzyme: pretetramide C-6-methyltransferase [Streptomyces rimosus subsp. rimosus ATCC 10970], encoded by oxyF (L8EUS1)
9. 6-methylpretetramide + NADPH + oxygen + H+ => 4-hydroxy-6-methylpretetramide + NADP+ + H2O (EC 1.14.13.232; RXN-17981)
   enzyme: 6-methylpretetramide 4-monooxygenase [Streptomyces rimosus subsp. rimosus ATCC 10970], encoded by oxyL (L8EUS8), oxyE (L8EVI4); cofactors: FAD
10. 4-hydroxy-6-methylpretetramide + NADPH + oxygen + H+ => 4-dedimethylamino-4-oxoanhydrotetracycline + NADP+ + H2O (EC 1.14.13.233; RXN-17980)
   enzyme: 4-hydroxy-6-methylpretetramide 12a-monooxygenase [Streptomyces rimosus subsp. rimosus ATCC 10970], encoded by oxyL (L8EUS8); cofactors: FAD
11. an aminated amino group donor + 4-dedimethylamino-4-oxoanhydrotetracycline <=> a deaminated amino group donor + 4-amino-4-de(dimethylamino)anhydrotetracycline (EC 2.6.1.M2; RXN-17979)
   enzyme: 4-dedimethylamino-4-oxo-anhydrotetracycline transaminase [Streptomyces rimosus subsp. rimosus ATCC 10970], encoded by oxyQ (L8EVF8); cofactors: pyridoxal 5'-phosphate
12. S-adenosyl-L-methionine + 4-amino-4-de(dimethylamino)anhydrotetracycline => 4-methylamino-4-de(dimethylamino)anhydrotetracycline + S-adenosyl-L-homocysteine + H+ (EC 2.1.1.335; RXN-17977)
   enzyme: 4-amino-4-dedimethylamino-anhydrotetracycline methyltransferase [Streptomyces aureofaciens], encoded by ctcO (Q53658)
   enzyme: 4-amino-anhydrotetracycline Nα-methyltransferase [Streptomyces rimosus subsp. rimosus ATCC 10970], encoded by oxyT (L8EUP9)
13. S-adenosyl-L-methionine + 4-methylamino-4-de(dimethylamino)anhydrotetracycline => anhydrotetracycline + S-adenosyl-L-homocysteine + H+ (EC 2.1.1.335; RXN-17978)
   enzyme: 4-demethyl-6-dehydro-anhydrotetracycline Nα-methyltransferase [Streptomyces rimosus subsp. rimosus ATCC 10970], encoded by oxyT (L8EUP9)
   enzyme: 4-methylamino-4-dedimethylamino-anhydrotetracycline methyltransferase [Streptomyces aureofaciens], encoded by ctcO (Q53658)
14. anhydrotetracycline + oxygen + NADPH + H+ => 5a,11a-dehydrotetracycline + H2O + NADP+ (EC 1.14.13.38; ANHYDROTETRACYCLINE-MONOOXYGENASE-RXN)
   enzyme: anhydrotetracycline 6-monooxygenase [Streptomyces rimosus subsp. rimosus ATCC 10970], encoded by oxyS (SRIM_10936); cofactors: FAD
   enzyme: anhydrotetracycline 6-monooxygenase [Streptomyces aureofaciens], encoded by ctcN (Q53657)
15. 5a,11a-dehydrotetracycline + oxygen + NADPH + H+ => 5a,11a-dehydrooxytetracycline + H2O + NADP+ (EC 1.14.13.234; RXN-17976)
   enzyme: 12-dehydrotetracycline 5-monooxygenase [Streptomyces rimosus subsp. rimosus ATCC 10970], encoded by oxyS (SRIM_10936); cofactors: FAD
16. 5a,11a-dehydrooxytetracycline + a reduced factor 420 => oxytetracycline + an oxidized factor 420 (EC 1.3.98.4; RXN-17975)
   enzyme: 12-dehydrooxytetracycline dehydrogenase [Streptomyces rimosus subsp. rimosus ATCC 10970], encoded by oxyR (SRIM_10931)
17. 5a,11a-dehydrotetracycline + a reduced factor 420 => tetracycline + an oxidized factor 420 (EC 1.3.98.4; RXN-17988)
   enzyme: 12-dehydrotetracycline dehydrogenase [Streptomyces rimosus subsp. rimosus ATCC 10970], encoded by oxyR (SRIM_10931)
   follows step 14

Genes (17): oxyD, oxyC, oxyB, oxyA, oxyJ, oxyK, oxyN, oxyI, oxyF, oxyL, oxyE, oxyQ, ctcO, oxyT, oxyS, ctcN, oxyR

Identifier: PWY-7809
Pathway class: Antibiotic Biosynthesis
Sub-pathways: 6-methylpretetramide biosynthesis; tetracycline and oxytetracycline biosynthesis
Expected taxonomic range: Bacteria
